Epidermal growth factor receptor (EGFR) pathway in non-small cell lung cancer (NSCLC)
Epidermal Growth Factor Receptor (EGFR) Pathway, Yes-Associated Protein (YAP) and the Regulation of Programmed Death-Ligand 1 (PD-L1) in Non-Small Cell Lung Cancer (NSCLC). Ping-Chih Hsu, et al. Int J Mol Sci. 2019 Aug;20(15):3821. PMC6695603, F1

The Epidermal growth factor receptor (EGFR) pathway in non-small cell lung cancer (NSCLC). EGFR kinase domain mutations including exon 19 deletion, L858R and T790M increase kinase activity of EGFR, leading to the hyperactivation of downstream signaling pathways including MAPK, PI3K/Akt/mTOR, and IL-6/JAK/STAT3 which promote tumorigenesis of NSCLC cells. The three generations of EGFR-TKIs differ with respect to how they bind to different EGFR mutations and which EGFR mutations are active or inactive.

Candidate Homo sapiens genes, from OCR of the figure and alias matching: EGF, EGFR, ERBB4, ERBB2, MTOR
